Speg (SPEG complex locus)
Mus musculus, PhosphoSitePlus kinase-substrate dataset

Notation: residue and position, then seven residues on each side, with modifiable residues in lower case

Substrates (1):
- Ryr2 (ryanodine receptor 2, cardiac): S2367 GPsPTSGssKTLDIE (in vivo)
